A KEGG ortholog group

Reactions catalysed:
S-Adenosyl-L-methionine + 3-Hydroxy-5-iodo-2-methoxyorsellinate-[acp] <=> S-Adenosyl-L-homocysteine + 5-Iodo-2,3-dimethoxyorsellinate-[acp] (R11416)

Pathways:
Biosynthesis of enediyne antibiotics (map01059)
Metabolic pathways (map01100)
Biosynthesis of secondary metabolites (map01110)

Modules:
Calicheamicin biosynthesis, calicheamicinone => calicheamicin (M00833)
Calicheamicin orsellinate moiety biosynthesis, malonyl-CoA => orsellinate-ACP => 5-iodo-2,3-dimethoxyorsellinate-ACP (M00834)

Functional classification:
KEGG Orthology (KO) > Brite Hierarchies > Protein families: metabolism > Polyketide biosynthesis proteins
Polyketide biosynthesis proteins > Polyketide tailoring proteins > Methylase

This ortholog is orsellinic acid C3-O-methyltransferase.
KEGG ortholog K21258
Symbol: calO1
EC: 2.1.1.-

References:
Ahlert J et al. The calicheamicin gene cluster and its iterative type I enediyne PKS. Science 297:1173-6 (2002) doi:10.1126/science.1072105
Chang A et al. Structural characterization of CalO1: a putative orsellinic acid methyltransferase in the calicheamicin-biosynthetic pathway. Acta Crystallogr D Biol Crystallogr 67:197-203 (2011) doi:10.1107/S090744491100360X
